rapA to phrA operon
Bacillus subtilis 168, SubtiWiki

Genes in order:
1. rapA (BSU_12430): response regulator aspartate phosphatase
2. phrA (BSU_12440): phosphatase (RapA) inhibitor

Repressed by: ccpA, codY, spo0A
Activated by: comA
Sigma factor: sigA
